Regulated entity: 17beta-hydroxy-5alpha-androstan-3-one
Type: small molecule
Organism: Homo sapiens
Identifier: CHEBI:16330

Curated causal relations that act on it:
- SRD5A1 (3-oxo-5-alpha-steroid 4-dehydrogenase 1) up-regulates the quantity of 17beta-hydroxy-5alpha-androstan-3-one (small molecule) by chemical modification.
  Evidence (PMID 15861399; Homo sapiens): Testosterone is the predominant circulating androgen in mammals and is converted to dihydrotestosterone (DHT) by 5α-reductase in certain tissues of the male urogenital tract, skin, and other target cells. DHT binds with highest affinity to AR and together with testosterone promotes AR transcriptional activity thereby ensuring the development and maintenance of male reproductive functions.